# Fluorometholone
Organism: Homo sapiens

Receptors in cell-cell communication lists:
1. AR (Androgen receptor): listed by MetaLinksDB; metabolite binding; score 249
2. ESR1 (Estrogen receptor): listed by MetaLinksDB; metabolite binding; score 249
3. ESR2 (Estrogen receptor beta): listed by MetaLinksDB; metabolite binding; score 249
4. ESRRA (Steroid hormone receptor ERR1): listed by MetaLinksDB; metabolite binding; score 249
5. ESRRB (Steroid hormone receptor ERR2): listed by MetaLinksDB; metabolite binding; score 249
6. ESRRG (Estrogen-related receptor gamma): listed by MetaLinksDB; metabolite binding; score 249
7. NR0B1 (Nuclear receptor subfamily 0 group B member 1): listed by MetaLinksDB; metabolite binding; score 249
8. NR0B2 (Nuclear receptor subfamily 0 group B member 2): listed by MetaLinksDB; metabolite binding; score 249
9. NR1H2 (Oxysterols receptor LXR-beta): listed by MetaLinksDB; metabolite binding; score 249
10. NR1H3 (Oxysterols receptor LXR-alpha): listed by MetaLinksDB; metabolite binding; score 249
11. NR1H4 (Bile acid receptor): listed by MetaLinksDB; metabolite binding; score 249
12. NR1I2 (Nuclear receptor subfamily 1 group I member 2): listed by MetaLinksDB; metabolite binding; score 249
13. NR1I3 (Nuclear receptor subfamily 1 group I member 3): listed by MetaLinksDB; metabolite binding; score 249
14. NR2C1 (Nuclear receptor subfamily 2 group C member 1): listed by MetaLinksDB; metabolite binding; score 249
15. NR2C2 (Nuclear receptor subfamily 2 group C member 2): listed by MetaLinksDB; metabolite binding; score 249
16. NR2E1 (Nuclear receptor subfamily 2 group E member 1): listed by MetaLinksDB; metabolite binding; score 249
17. NR2F1 (COUP transcription factor 1): listed by MetaLinksDB; metabolite binding; score 249
18. NR2F2 (COUP transcription factor 2): listed by MetaLinksDB; metabolite binding; score 249
19. NR2F6 (Nuclear receptor subfamily 2 group F member 6): listed by MetaLinksDB; metabolite binding; score 249
20. NR3C1 (Glucocorticoid receptor): listed by MetaLinksDB; metabolite binding; score 957; metabolite activation
21. NR3C2 (Mineralocorticoid receptor): listed by MetaLinksDB; metabolite binding; score 249
22. NR6A1 (Nuclear receptor subfamily 6 group A member 1): listed by MetaLinksDB; metabolite binding; score 249
23. PGR (Progesterone receptor): listed by MetaLinksDB; metabolite binding; score 409
24. PPARD (Peroxisome proliferator-activated receptor delta): listed by MetaLinksDB; metabolite binding; score 249
25. PPARG (Peroxisome proliferator-activated receptor gamma): listed by MetaLinksDB; metabolite binding; score 249
26. RARA (Retinoic acid receptor alpha): listed by MetaLinksDB; metabolite binding; score 249
27. RARB (Retinoic acid receptor beta): listed by MetaLinksDB; metabolite binding; score 249
28. RARG (Retinoic acid receptor gamma): listed by MetaLinksDB; metabolite binding; score 249
29. RXRA (Retinoic acid receptor RXR-alpha): listed by MetaLinksDB; metabolite binding; score 249
30. RXRB (Retinoic acid receptor RXR-beta): listed by MetaLinksDB; metabolite binding; score 249
31. RXRG (Retinoic acid receptor RXR-gamma): listed by MetaLinksDB; metabolite binding; score 249
32. THRA (Thyroid hormone receptor alpha): listed by MetaLinksDB; metabolite binding; score 249
33. THRB (Thyroid hormone receptor beta): listed by MetaLinksDB; metabolite binding; score 249
34. VDR (Vitamin D3 receptor): listed by MetaLinksDB; metabolite binding; score 249